Text mining of the figure suggests these Homo sapiens genes: CD46, NOTCH1, IL7R, CTSL, CD28
Text mining of the figure suggests these Mus musculus genes: Cd46, Notch1, Il7r, C5ar1, Ctsl, C3, Cd28

Caption: The role of the complosome in T cell homeostasis. In resting cells, intracellularly generated complement fragments sustain T cell self-regulation through the fine-tuning of basal metabolic activity via both. C3a generated by CTSL or the recycling pathway (shown in ) and cell survival by C5a binding intracellular C5aR1 (through an unknown mechanism). This quiescent state is supported by complement-driven assembly of the IL-7R and by CD46 sequestration of Jagged-1, thus restraining Notch activity (left side of the cell). The brake imposed by CD46 and Jagged-1 is released in activated cells, when TCR stimulation drives CD46 shedding through metalloproteases, allowing for the release of Jagged-1 and, thus, increased Notch activity. The CD46-driven decrease in CD127 expression then also reduces incoming IL-7 signals (right side of the cell). ‘Dashed’ lines denote observed effects with the underlying mechanisms not yet defined. Abbreviations: CTSL, cathepsin L; mTORC1, mechanistic target of rapamycin complex 1; TCR, T cell receptor.
Paper: Complement and the Regulation of T Cell Responses. Erin West, et al. Annu Rev Immunol. ;36:309-338. PMC7478175, F7
Pathway figure: The complosome in T cell homeostasis
